Reaction: 2-Hydroxy-2-methylpropionate <-> 2-Hydroxy-2-methylpropionate (SABIO-RK)

Mus musculus: enzyme, Slc16a1 (P53986). Source: The kinetics, substrate and inhibitor specificity of the lactate transporter of Ehrlich-Lettre tumour cells studied with the intracellular pH indicator BCECF (PMID 7818477).
  2-Hydroxy-2-methylpropionate => 2-Hydroxy-2-methylpropionate; tissue Ehrlich ascites tumor cell; rate const. 0.0002167 s^-1, Vmax 0.0001018 M s^-1
Rattus norvegicus: enzyme, Slc16a1 (P53987). Source: The kinetics, substrate, and inhibitor specificity of the monocarboxylate (lactate) transporter of rat liver cells determined using the fluorescent intracellular pH indicator, 2',7'-bis(carboxyethyl)-5(6)-carboxyfluorescein (PMID 8557697).
  2-Hydroxy-2-methylpropionate => 2-Hydroxy-2-methylpropionate; tissue hepatocyte; rate law Michaelis-Menten; pH 7.4, 25 °C; Km(2-Hydroxy-2-methylpropionate) 0.0326 ± 0.0128 M, Vmax 6.5e-05 ± 1.5e-05 M s^-1